Receptor: FZD3+LRP5
Organism: Homo sapiens

Ligands in cell-cell communication lists:
WNT2 (Protein Wnt-2): listed by CellCall (via LIANA), CellChatDB (via LIANA), CellChatDB v2, ICELLNET v2, LIANA consensus, OmniPath ligrecextra; WNT signalling; secreted signaling; KEGG: hsa04310; Wnt pathway; PMID 23209147, 24032637, 35303793
WNT3A (Protein Wnt-3a): listed by CellCall (via LIANA), CellChatDB (via LIANA), CellChatDB v2, ICELLNET v2, LIANA consensus, OmniPath ligrecextra; WNT signalling; secreted signaling; KEGG: hsa04310; Wnt pathway; PMID 23209147, 24032637, 35303793
WNT1 (Proto-oncogene Wnt-1): listed by CellCall (via LIANA), CellChatDB (via LIANA), CellChatDB v2, LIANA consensus, OmniPath ligrecextra; WNT signalling; secreted signaling; KEGG: hsa04310; PMID 23209147
WNT10A (Protein Wnt-10a): listed by CellCall (via LIANA), CellChatDB (via LIANA), CellChatDB v2, LIANA consensus, OmniPath ligrecextra; WNT signalling; secreted signaling; KEGG: hsa04310; PMID 23209147
WNT10B (Protein Wnt-10b): listed by CellCall (via LIANA), CellChatDB (via LIANA), CellChatDB v2, LIANA consensus, OmniPath ligrecextra; WNT signalling; secreted signaling; KEGG: hsa04310; PMID 23209147
WNT16 (Protein Wnt-16): listed by CellCall (via LIANA), CellChatDB (via LIANA), CellChatDB v2, LIANA consensus, OmniPath ligrecextra; WNT signalling; secreted signaling; KEGG: hsa04310; PMID 23209147
WNT2B (Protein Wnt-2b): listed by CellCall (via LIANA), CellChatDB (via LIANA), CellChatDB v2, LIANA consensus, OmniPath ligrecextra; WNT signalling; secreted signaling; KEGG: hsa04310; PMID 23209147
WNT3 (Proto-oncogene Wnt-3): listed by CellCall (via LIANA), CellChatDB (via LIANA), CellChatDB v2, LIANA consensus, OmniPath ligrecextra; WNT signalling; secreted signaling; KEGG: hsa04310; PMID 23209147
WNT4 (Protein Wnt-4): listed by CellCall (via LIANA), CellChatDB (via LIANA), CellChatDB v2, LIANA consensus, OmniPath ligrecextra; WNT signalling; secreted signaling; KEGG: hsa04310; PMID 23209147
WNT6 (Protein Wnt-6): listed by CellCall (via LIANA), CellChatDB (via LIANA), CellChatDB v2, LIANA consensus, OmniPath ligrecextra; WNT signalling; secreted signaling; KEGG: hsa04310; PMID 23209147
WNT7A (Protein Wnt-7a): listed by CellCall (via LIANA), CellChatDB (via LIANA), CellChatDB v2, LIANA consensus, OmniPath ligrecextra; WNT signalling; secreted signaling; KEGG: hsa04310; PMID 23209147
WNT7B (Protein Wnt-7b): listed by CellCall (via LIANA), CellChatDB (via LIANA), CellChatDB v2, LIANA consensus, OmniPath ligrecextra; WNT signalling; secreted signaling; KEGG: hsa04310; PMID 23209147
WNT8A (Protein Wnt-8a): listed by CellCall (via LIANA), CellChatDB (via LIANA), CellChatDB v2, LIANA consensus, OmniPath ligrecextra; WNT signalling; secreted signaling; KEGG: hsa04310; PMID 23209147
WNT8B (Protein Wnt-8b): listed by CellCall (via LIANA), CellChatDB (via LIANA), CellChatDB v2, LIANA consensus, OmniPath ligrecextra; WNT signalling; secreted signaling; KEGG: hsa04310; PMID 23209147
WNT9A (Protein Wnt-9a): listed by CellCall (via LIANA), CellChatDB (via LIANA), CellChatDB v2, LIANA consensus, OmniPath ligrecextra; WNT signalling; secreted signaling; KEGG: hsa04310; PMID 23209147
WNT9B (Protein Wnt-9b): listed by CellCall (via LIANA), CellChatDB (via LIANA), CellChatDB v2, LIANA consensus, OmniPath ligrecextra; WNT signalling; secreted signaling; KEGG: hsa04310; PMID 23209147
WNT5B (Protein Wnt-5b): listed by ICELLNET (via LIANA), LIANA consensus
APCDD1 (Protein APCDD1): listed by OmniPath ligrecextra; inhibition
BAMBI (BMP and activin membrane-bound inhibitor homolog): listed by OmniPath ligrecextra; stimulation
RNF43 (E3 ubiquitin-protein ligase RNF43): listed by OmniPath ligrecextra; inhibition
WNT5A (Protein Wnt-5a): listed by ICELLNET v2; Wnt pathway; PMID 24032637, 35303793
ZNRF3 (E3 ubiquitin-protein ligase ZNRF3): listed by OmniPath ligrecextra; inhibition